MNXR200333: pteridine reductase

Reaction: a folate (MNXM1101143) + 2 NADPH (MNXM738702) = a tetrahydrofolate (MNXM13027) + 2 NADP(+) (MNXM5)
Not balanced or not checked.
EC numbers: 1.5.1.33 (pteridine reductase)

The same reaction in each source database:
- MetaCyc RXN-23856: a tetrahydrofolate + 2 NADP+ <= a folate + 2 NADPH + 2 H+
